Pathway figure: Current Status and Prospects of Targeted Therapy for Osteosarcoma
Paper: Current Status and Prospects of Targeted Therapy for Osteosarcoma. Zunguo Hu, et al. Cells. 2022 Nov;11(21):3507. PMC9653755, F2
Candidate Homo sapiens genes, from OCR of the figure and alias matching: PDK1, MTOR, AURKA, AURKB, WEE1

Caption: Important targets for osteosarcoma therapy and their main functions. Various receptors capable of acting as targets in OS cells serve different purposes. PDGFR promotes the survival and migration of OS cells, IGF-1 receptor promotes their differentiation; these two receptors can work together to produce mTOR in the PI3K pathway to enable OS cells to proliferate and metastasize. In addition to its vasculogenic role, VEGFR activates MEK, which has the effect of promoting OS gene expression. In addition to its angiogenic effects, VEGFR activates MEK, which also makes a useful contribution in promoting OS gene expression. Targets that also have important roles in the cell cycle, such as WEE1 acting at the G2/M test site, AURKA/B acting in mitosis, and CDKs produced in the G1 phase, show facilitative effects on OS.
